quercetin sulfate biosynthesis

Source: MetaCyc pathway diagram

Identifier: PWY-6199

Processes:
1. quercetin + PAPS => H+ + 3',5'-ADP + quercetin 3-sulfate
   catalysed by: quercetin 3-sulfotransferase
2. quercetin 3-sulfate + PAPS => H+ + quercetin-3,3'-bissulfate + 3',5'-ADP
   catalysed by: quercetin 3-sulfate 3'-sulfotransferase
3. quercetin-3,3'-bissulfate + PAPS => quercetin 3,3',7-trissulfate + 3',5'-ADP
4. quercetin 3,3',7-trissulfate + PAPS => 3',5'-ADP + H+ + quercetin 3, 3', 4', 7-tetrasulfate
5. PAPS + quercetin 3-sulfate => quercetin-3,4'-bissulfate + 3',5'-ADP + H+
   catalysed by: quercetin 3-sulfate 4'-sulfotransferase
6. quercetin-3,4'-bissulfate + PAPS => 3',5'-ADP + quercetin 3, 4', 7-trisulfate
7. quercetin 3, 4', 7-trisulfate + PAPS => H+ + quercetin 3, 3', 4', 7-tetrasulfate + 3',5'-ADP
8. quercetin + SAM => SAH + isorhamnetin + H+
   catalysed by: AT4G26220; phenylpropanoid/flavonoid O-methyltransferase (needs or is activated by Mg2+, Ca2+, Co2+, Zn2+) (inhibited by Cu2+); flavonol 3'-O-methyltransferase; phenylpropanoid/flavonoid 3'-O-methyltransferase; flavonol 3'/5'-methyltransferase; COMT (inhibited by Ni2+, p-chloromercuribenzoate)
9. PAPS + isorhamnetin => 3',5'-ADP + isorhamnetin 3-sulfate + H+
   catalysed by: isorhamnetin 3-sulfotransferase
10. isorhamnetin 3-sulfate + PAPS => isorhamnetin 3, 4'-bisulfate + 3',5'-ADP + H+
   catalysed by: isorhamnetin 3-sulphate 4'-sulfotransferase
